A KEGG ortholog group

Reactions catalysed
- Cyclic di-3',5'-adenylate + H2O <=> 5'-O-Phosphonoadenylyl-(3'->5')-adenosine (R12345)

Functional classification
- KEGG Orthology (KO) > Not Included in Pathway or Brite > Unclassified: metabolism > Enzymes with EC numbers
- Enzymes > 3. Hydrolases > 3.1  Acting on ester bonds > 3.1.4  Phosphoric-diester hydrolases > 3.1.4.59  this ortholog

Name of this ortholog: cyclic-di-AMP phosphodiesterase
KEGG ortholog K22927
Symbol: gdpP
EC: 3.1.4.59

Genes in model organisms
- Bacillus subtilis subsp. subtilis 168: yybT

Cross-references
- COG: COG3887

References
- Gundlach J et al. An Essential Poison: Synthesis and Degradation of Cyclic Di-AMP in Bacillus subtilis. J Bacteriol 197:3265-74 (2015) doi:10.1128/JB.00564-15
